EC 3.4.24.3: microbial collagenase (BRENDA) (part 2 of 7)
Reaction: Digestion of native collagen in the triple helical region at -/-Gly bonds. With synthetic peptides, a preference is shown for Gly at P3 and P1', Pro and Ala at P2 and P2', and hydroxyproline, Ala or Arg at P3'

Substrates and products (continued):
- (7-hydroxycoumarin-4-propanoyl)-Ala-Ala-Gly-Val-Ala-beta-Ala + H2O -> (7-hydroxycoumarin-4-propanoyl)-Ala-Ala + Gly-Val-Ala-beta-Ala (ratio of turnover number to Km-value is 0.00039); Hathewaya histolytica [Hu 2002]
- (7-hydroxycoumarin-4-propanoyl)-Ala-Ala-His-Pro-Ala-beta-Ala + H2O -> (7-hydroxycoumarin-4-propanoyl)-Ala + Ala-His-Pro-Ala-beta-Ala (ratio of turnover number to Km-value is 0.00029); Hathewaya histolytica [Hu 2002]
- (7-hydroxycoumarin-4-propanoyl)-Ala-Ala-Ile-Pro-Ala-beta-Ala + H2O -> (7-hydroxycoumarin-4-propanoyl)-Ala + Ala-Ile-Pro-Ala-beta-Ala (ratio of turnover number to Km-value is 0.00017); Hathewaya histolytica [Hu 2002]
- (7-hydroxycoumarin-4-propanoyl)-Ala-Ala-Leu-Pro-Ala-beta-Ala + H2O -> (7-hydroxycoumarin-4-propanoyl)-Ala + Ala-Leu-Pro-Ala-beta-Ala (ratio of turnover number to Km-value is 0.00021); Hathewaya histolytica [Hu 2002]
- (7-hydroxycoumarin-4-propanoyl)-Ala-Ala-Lys-Pro-Ala-beta-Ala + H2O -> (7-hydroxycoumarin-4-propanoyl)-Ala + Ala-Lys-Pro-Ala-beta-Ala (ratio of turnover number to Km-value is 0.00021); Hathewaya histolytica [Hu 2002]
- (7-hydroxycoumarin-4-propanoyl)-Ala-Ala-Met-Pro-Ala-beta-Ala + H2O -> (7-hydroxycoumarin-4-propanoyl)-Ala + Ala-Met-Pro-Ala-beta-Ala (ratio of turnover number to Km-value is 0.00028); Hathewaya histolytica [Hu 2002]
- (7-hydroxycoumarin-4-propanoyl)-Ala-Ala-Phe-Pro-Ala-beta-Ala + H2O -> (7-hydroxycoumarin-4-propanoyl)-Ala + Ala-Phe-Pro-Ala-beta-Ala (ratio of turnover number to Km-value is 0.00022); Hathewaya histolytica [Hu 2002]
- (7-hydroxycoumarin-4-propanoyl)-Ala-Ala-Pro-Lys-Ala-beta-Ala + H2O -> (7-hydroxycoumarin-4-propanoyl)-Ala + Ala-Pro-Lys-Ala-beta-Ala (ratio of turnover number to Km-value is 0.00276); Hathewaya histolytica [Hu 2002]
- (7-hydroxycoumarin-4-propanoyl)-Ala-Ala-Pro-Pro-Ala-beta-Ala + H2O -> (7-hydroxycoumarin-4-propanoyl)-Ala + Ala-Pro-Pro-Ala-beta-Ala (ratio of turnover number to Km-value is 0.00088); Hathewaya histolytica [Hu 2002]
- (7-hydroxycoumarin-4-propanoyl)-Ala-Ala-Ser-Pro-Ala-beta-Ala + H2O -> (7-hydroxycoumarin-4-propanoyl)-Ala + Ala-Ser-Pro-Ala-beta-Ala (ratio of turnover number to Km-value is 0.0007); Hathewaya histolytica [Hu 2002]
- (7-hydroxycoumarin-4-propanoyl)-Ala-Ala-Thr-Pro-Ala-beta-Ala + H2O -> (7-hydroxycoumarin-4-propanoyl)-Ala + Ala-Thr-Pro-Ala-beta-Ala (ratio of turnover number to Km-value is 0.0004); Hathewaya histolytica [Hu 2002]
- (7-hydroxycoumarin-4-propanoyl)-Ala-Ala-Trp-Pro-Ala-beta-Ala + H2O -> (7-hydroxycoumarin-4-propanoyl)-Ala + Ala-Trp-Pro-Ala-beta-Ala (ratio of turnover number to Km-value is 0.00014); Hathewaya histolytica [Hu 2002]
- (7-hydroxycoumarin-4-propanoyl)-Ala-Ala-Tyr-Pro-Ala-beta-Ala + H2O -> (7-hydroxycoumarin-4-propanoyl)-Ala + Ala-Tyr-Pro-Ala-beta-Ala (ratio of turnover number to Km-value is 0.00029); Hathewaya histolytica [Hu 2002]
- (7-hydroxycoumarin-4-propanoyl)-Ala-Ala-Val-Pro-Ala-beta-Ala + H2O -> (7-hydroxycoumarin-4-propanoyl)-Ala + Ala-Val-Pro-Ala-beta-Ala (ratio of turnover number to Km-value is 0.00036); Hathewaya histolytica [Hu 2002]
- 2-furanacryloyl-Leu-Gly-Pro-Ala + H2O -> 2-furanacryloyl-Leu + Gly-Pro-Ala; Hathewaya histolytica, Vibrio parahaemolyticus, Bacillus cereus [Bond 1984b, Yu 1999, Makinen 1987]
- 4-phenylazobenzyloxycarbonyl-Pro-Leu-Gly-Pro-Arg + H2O -> 4-phenylazobenzyloxycarbonyl-Pro-Leu + Gly-Pro-Arg; Hathewaya histolytica, Streptomyces sp., Bacillus cereus, Cytophaga sp., Vibrio alginolyticus [Peterkofsky 1982, Kono 1968, Chakraborty 1986, Matsushita 1998, Makinen 1987, Jung 1996, Sasagawa 1993, Tong 1986]
- Azocoll + H2O -> Hydrolyzed azocoll; Hathewaya histolytica, Prevotella melaninogenica, Bacillus cereus [Peterkofsky 1982, Kono 1968, Mandl 1964, Soru 1970, Lwebuga-Mukasa 1976, Gibbons 1961, Makinen 1987]
- Azocoll + H2O -> Hydrolyzed azocoll (denatured collagen with bound dye, no hydrolysis); Hathewaya histolytica [Soru 1972]
- azokoll + H2O -> ?; Hathewaya histolytica [Ohbayashi 2012]
- bradykinin + H2O -> ?; Bacillus cereus [Makinen 1987]
- carbobenzoxy-Gly-Pro-Gly-Gly-Pro-Ala + H2O -> carbobenzoxy-Gly-Pro-Gly + Gly-Pro-Ala; Hathewaya histolytica, Cytophaga sp., Cytophaga sp. L43-1 [Peterkofsky 1982, Mandl 1964, Soru 1972, Soru 1970, Sasagawa 1993]
- carbobenzoxy-Gly-Pro-Leu-Gly-Pro + H2O -> carbobenzoxy-Gly-Pro-Leu + Gly-Pro; Hathewaya histolytica, Pseudoalteromonas mariniglutinosa [Peterkofsky 1982, Mandl 1964, Hanada 1973]
- casein + H2O -> ?; Cytophaga sp., Cytophaga sp. L43-1 [Sasagawa 1993]
- Collagen + H2O -> ? (a collagen-binding domain specifically recognizes the triple-helical conformation made by three chains in the collagenous region); Hathewaya histolytica [Matsushita 2001]
- Collagen + H2O -> ? (proteolytic degradation); Clostridium sp., Hathewaya histolytica [Dokumcu 2008, Foti 2007]
- Collagen + H2O -> ? (triple helical collagen); Hathewaya histolytica [Scozzafava 2000]
- Collagen + H2O -> Hydrolyzed collagen; Vibrio parahaemolyticus, Hathewaya histolytica, Bacillus cereus, Cytophaga sp., Cytophaga sp. L43-1, Empedobacter collagenolyticum, Vibrio alginolyticus, Porphyromonas gingivalis [Yu 1999, Matsushita 1998, Makinen 1987, Jung 1996, Vos-Scheperkeuter 1994, Sasagawa 1993, Dive 1992, Tong 1986, Van Wart 1985, Lawson 1992]
- Collagen + H2O -> Hydrolyzed collagen (collagen types I, II and III); Hathewaya histolytica [French 1992]
- Collagen + H2O -> Hydrolyzed collagen (degradation of helical regions of native collagen to small fragments, preferential cleavage: -Gly in the sequence-Pro-Xaa-Gly-Pro, nondenatured triple helical form); Pseudomonas aeruginosa, Mycobacterium tuberculosis, Clostridium perfringens, Clostridium capitorale, Clostridium welchii, Hathewaya histolytica, Vibrio sp., Vibrio sp. B-30, Pseudoalteromonas mariniglutinosa, Prevotella melaninogenica, Streptomyces sp., Vibrio alginolyticus [Appel 1974, Peterkofsky 1982, Kono 1968, Bicsak 1985, Mandl 1964, Sugasawara 1984, Soru 1972, Bond 1984a, Bond 1984b, Lwebuga-Mukasa 1976, Hanada 1973, Gibbons 1961, Merkel 1978, Chakraborty 1986, Endo 1987, Hare 1983, Emöd 1977]
- Collagen + H2O -> Hydrolyzed collagen (denatured); Hathewaya histolytica [Kono 1968]
- Collagen + H2O degradation of helical regions of native collagen to small fragments, preferential cleavage: -Gly in the sequence Pro-Xaa-Gly-Pro; products: (not stated); Hathewaya histolytica [Soru 1970, Emoed 1981]
- Collagen + H2O degradation of helical regions of native collagen to small fragments, preferential cleavage: -Gly in the sequence-Pro-Xaa-Gly-Pro, nondenatured triple helical form; products: Hydrolyzed collagen; Hathewaya histolytica [Soru 1970, Emoed 1981]
- Collagen type I + H2O -> ? (from rat tail); Hathewaya histolytica [Watanabe-Nakayama 2016]
- Collagen type I + H2O -> ? (product: Clostridium collagenase itself and the degradation products of type I and III collagens lead toan increase in keratinocyte and fibroblast migration); Hathewaya histolytica [Shi 2010]
- Collagen type I + H2O -> ? (tensile loads higher than 3 pN tenfold reduce the enzymatic degradation rate of recombinant human type I collagen monomers compared to unloaded controls. Collagen molecular architecture may be generally more stable when mechanically strained in tension. The tensile mechanical state of collagen monomers is likely to be correlated to their longevity in tissues); Hathewaya histolytica [Camp 2011]
- Collagen type III + H2O -> ? (product: Clostridium collagenase itself and the degradation products of type I and III collagens lead toan increase in keratinocyte and fibroblast migration); Hathewaya histolytica [Shi 2010]
- collagen type IV + H2O -> ? (ColG is active on collagen IV only in vitro. ColG promotes interaction with fibrils but not with the triple helix); Hathewaya histolytica [Rafael 2016]
- collagen type IV + H2O -> ? (product: degradation products of collagen type IV induce fibroblast migration); Hathewaya histolytica [Shi 2010]
- collagen type V + H2O -> ?; Hathewaya histolytica [Shi 2010]
- collagen-derived peptide + H2O -> ? (GSOGADGP-D-Ala-GAOGTOGPQGIAGQRGVVGLOGQRGER); Hathewaya histolytica [Velmurugan 2015]
- furanacryloyl-Leu-Gly-Pro-Ala + H2O -> furanacryloyl-Leu + Gly-Pro-Ala; Hathewaya histolytica [Ilies 2003, Scozzafava 2000, Supuran 2000a, Supuran 2000b]
- furylacryloyl-L-Phe-Gly-Gly -> ?; Bacillus cereus [Makinen 1987]
- furylacryloyl-Leu-Gly-Pro-Ala + H2O -> furylacryloyl-Leu + Gly-Pro-Ala; Clostridium tetani, Hathewaya histolytica [Eckhard 2009]
- GDPCMPIISN + H2O -> ?; Vibrio vulnificus, Vibrio vulnificus CYK279H [Kang 2005]
- Gelatin + H2O -> Hydrolyzed gelatin; Bacillus cereus, Cytophaga sp., Cytophaga sp. L43-1, Vibrio alginolyticus [Makinen 1987, Sasagawa 1993, Tong 1986]
- N-(3-[2-furyl]-acryloyl)-Leu-Gly-Pro-Ala + H2O -> ?; Hathewaya histolytica [Watanabe-Nakayama 2016]
- N-[3-(2-furyl) acryloyl]-L-Leu-Gly-L-Pro-L-Ala + H2O -> ?; Hathewaya histolytica [Krishnamoorthy 2011]
- Type I collagen + H2O -> ? (bovine substrate from corium, degradation, cleavage at multiple sites by the bacterial enzyme); Hathewaya histolytica [Metzmacher 2007]

Metals and ions:
- Ca2+ (4 g-atom Calcium per mol enzyme); Pseudoalteromonas mariniglutinosa [Hanada 1973]
- Ca2+ (Ca-enzyme, alpha: 2.2, beta: 7.9, gamma: 3.1, delta: 3.0, epsilon: 4. 5, zeta: 6.5 mol Ca2+ per mol enzyme); Hathewaya histolytica [Bond 1984a]
- Ca2+ (activates); Pseudoalteromonas mariniglutinosa, Prevotella melaninogenica, Streptomyces sp., Bacillus cereus, Vibrio vulnificus [Hanada 1973, Gibbons 1961, Chakraborty 1986, Makinen 1987, Kang 2005]
- Ca2+ (conformational change of the linker upon calcium binding in the structure of the collagen-binding domain with an N-terminal domain linker from class I collagenase); Hathewaya histolytica [Wilson 2003]
- Ca2+ (interdomain flexibility and the domain arrangement of full-length collagenase H are reversibly regulated by Ca2+); Hathewaya histolytica [Ohbayashi 2012]
- Ca2+ (required for stability and activity); Hathewaya histolytica [Mandl 1964]
- Ca2+ (the presence of Ca2+ alters the collagen-binding domain enzyme structure upon collagen binding from beta-sandwich to alpha-helix); Hathewaya histolytica [Rafael 2016]
- Calcium (binding of calcium ions triggers the formation of a cis peptide bond in the collagen-binding domain. The calcium ions not only stabilize the cis peptide bond thermodynamically but also catalyze its formation. The free energy barrier to the formation of the cis peptide bond decreases from 21.4 kcal/mol in the absence of calciumions to 10.3 kcal/mol in their presence. The calcium ions electrostatically stabilize the lone pair on the nitrogen atom that forms during the isomerization. Their attraction to acidic amino acid side chains and formation of a hydrogen bond network constrain the peptide backbone in a way that makes it easier for the nitrogen to pyramidalize); Hathewaya histolytica [Spiriti 2010]
- Co2+ (activates at low concentration, inhibits at high concentration); Pseudoalteromonas mariniglutinosa [Hanada 1973]
- Li+ (activates); Vibrio vulnificus [Kang 2005]
- Mg2+ (activates); Pseudoalteromonas mariniglutinosa, Streptomyces sp. [Hanada 1973, Chakraborty 1986]
- Mn2+ (activates); Pseudoalteromonas mariniglutinosa [Hanada 1973]
- Sr2+ (activates); Pseudoalteromonas mariniglutinosa [Hanada 1973]
- Zinc (expression of a truncated construct Y53-A506 which stops shortly after the third zinc binding residue and consitstent with the prediction of a minimal catalytic domain. The construct shows no catalytic activity at all, despite containing all zinc binding residues including the catalytic glutamate that is supposed to act as general base); Clostridium tetani [Eckhard 2009]
- Zinc (metallopeptidase); Hathewaya histolytica [Scozzafava 2000]
- Zn2+ (1 mol zinc per mol enzyme); Hathewaya histolytica, Pseudoalteromonas mariniglutinosa, Bacillus cereus [Bond 1984a, Hanada 1973, Makinen 1987]
- Zn2+ (a zinc metalloproteinase); Hathewaya histolytica, Vibrio alginolyticus, Vibrio mimicus, Vibrio cholerae serotype O1, Vibrio parahaemolyticus RIMD 2210633, Vibrio parahaemolyticus, Bacillus cereus, Clostridium perfringens [Duarte 2016, Rafael 2016]
- Zn2+ (a zinc metalloproteinase, residues Glu446 and Glu451 of the S3 segment are responsible for the catalysis through interaction with the residues of His linked to Zn2+, forming two triads Glu446-His419-Zn2+ and Glu451-His415-Zn2+, which play a critical role in the catalytic mechanism); Hathewaya histolytica [Rafael 2016]
- Zn2+ (activates); Vibrio vulnificus [Kang 2005]
- Zn2+ (the catalytic Zn2+ is tetrahedrally coordinated by the side chains of His523, His527 and Glu555, as well as a water molecule that is further hydrogen-bonded to the general base Glu524); Hathewaya histolytica [Eckhard 2011]
- Zn2+ (the catalytic domain contains the consensus motif HEXXH that harbours the catalytic Zn2+ ion, in contrast to the zinc ligation in metzincins such as MMPs, bacterial collagenases are believed to employ glutamate as a third zinc ligand); Hathewaya histolytica [Eckhard 2008]
- Zn2+ (zinc enzyme, 1.14 mol zinc per mol, enzyme form C1, 0.82 mol zinc per mol enzyme, form C3); Hathewaya histolytica [Sugasawara 1984]

Activators (+):
- 2-mercaptoethanol (activates); Porphyromonas gingivalis [Lawson 1992]

Inhibitors (-):
- modeling of Clostridium histolyticum collagenase inhibitors using molecular redundancy as a molecular descriptor in order to obtain statistically significant models. Then by performing regression analysis, the statistically most significant models are used for modeling the referred activity. Presence of any statistical draw back in the proposed model is discussed; Hathewaya histolytica [Rathore 2013]
- no inhibition by lauric acid, behenic acid, docosahexaenoic acid and eicosapentaenoic acid. IC50 above 0.5 mM: arachidic acid and gamma-linolenic acid; Hathewaya histolytica [Rennert 2002]
- quantitative structure-activity relationship analysis of some 5-amino-2-mercapto-1,3,4-thiadiazole based inhibitors, overview; Hathewaya histolytica [Jamloki 2006]
- 1,10-phenanthroline; Vibrio vulnificus [Kang 2005]
- 1,10-phenanthroline (The half maximal inhibitory concentrations of the catalytic domains for 1,10-phenanthroline are significantly decreased for both isoforms ColG and ColH in the presence of the N-terminal His6-tag); Hathewaya histolytica [Eckhard 2009]
- 1,10-phenanthroline (The half maximal inhibitory concentrations of the catalytic domains for 1,10-phenanthroline are significantly decreased in the presence of the N-terminal His6-tag); Clostridium tetani [Eckhard 2009]
- 1,10-phenanthroline (activity restored by Co2+, Mn2+, Ca2+, Cu2+, Ni2+ and Zn2+); Vibrio parahaemolyticus [Yu 1999]
- 2-(1-benzyl-3-naphthalen-1-yl-ureido)-3-methyl-butyric acid; Hathewaya histolytica [Supuran 2000a]
- 2-(1-benzyl-3-naphthalen-1-yl-ureido)-N-hydroxy-3-methyl-butyramide; Hathewaya histolytica [Supuran 2000a]
- 2-(3-benzoyl-1-benzyl-thioureido)-N-hydroxy-3-methyl-butyramide; Hathewaya histolytica [Supuran 2000a]
- 2-(benzyl[[(2,4-difluorophenyl)amino]carbonyl]amino)-3-methylbutanoic acid; Hathewaya histolytica [Supuran 2000a]
- 2-(benzyl[[(2,4-difluorophenyl)amino]carbonyl]amino)-N-hydroxy-3-methylbutanamide; Hathewaya histolytica [Supuran 2000a]
- 2-(benzyl[[(2,4-difluorophenyl)amino]carbonyl]amino)-N-hydroxypropanamide; Hathewaya histolytica [Supuran 2000b]
- 2-(benzyl[[(2,4-difluorophenyl)amino]carbonyl]amino)propanoic acid; Hathewaya histolytica [Supuran 2000b]
- 2-(benzyl[[(3,4-dichlorophenyl)amino]carbonyl]amino)-3-methylbutanoic acid; Hathewaya histolytica [Supuran 2000a]
- 2-(benzyl[[(3,4-dichlorophenyl)amino]carbonyl]amino)-N-hydroxy-3-methylbutanamide; Hathewaya histolytica [Supuran 2000a]
- 2-(benzyl[[(3,4-dichlorophenyl)amino]carbonyl]amino)-N-hydroxypropanamide; Hathewaya histolytica [Supuran 2000b]
- 2-(benzyl[[(3,4-dichlorophenyl)amino]carbonyl]amino)propanoic acid; Hathewaya histolytica [Supuran 2000b]
- 2-(benzyl[[(3-chlorophenyl)amino]carbonyl]amino)-3-methylbutanoic acid; Hathewaya histolytica [Supuran 2000a]
- 2-(benzyl[[(3-chlorophenyl)amino]carbonyl]amino)-N-hydroxy-3-methylbutanamide; Hathewaya histolytica [Supuran 2000a]
- 2-(benzyl[[(3-chlorophenyl)amino]carbonyl]amino)-N-hydroxypropanamide; Hathewaya histolytica [Supuran 2000b]
- 2-(benzyl[[(3-chlorphenyl)amino]carbonyl]amino)propanoic acid; Hathewaya histolytica [Supuran 2000b]
- 2-(benzyl[[(4-chlorophenyl)amino]carbonyl]amino)-3-methylbutanoic acid; Hathewaya histolytica [Supuran 2000a]
- 2-(benzyl[[(4-chlorophenyl)amino]carbonyl]amino)-N-hydroxy-3-methylbutanamide; Hathewaya histolytica [Supuran 2000a]
- 2-(benzyl[[(4-chlorophenyl)amino]carbonyl]amino)-N-hydroxypropanamide; Hathewaya histolytica [Supuran 2000b]
- 2-(benzyl[[(4-chlorphenyl)amino]carbonyl]amino)propanoic acid; Hathewaya histolytica [Supuran 2000b]
- 2-(benzyl[[(4-fluorophenyl)amino]carbonyl]amino)-3-methylbutanoic acid; Hathewaya histolytica [Supuran 2000a]
- 2-(benzyl[[(4-fluorophenyl)amino]carbonyl]amino)-N-hydroxy-3-methylbutanamide; Hathewaya histolytica [Supuran 2000a]
- 2-(benzyl[[(4-fluorophenyl)amino]carbonyl]amino)-N-hydroxypropanamide; Hathewaya histolytica [Supuran 2000b]
- 2-(benzyl[[(4-fluorophenyl)amino]carbonyl]amino)propanoic acid; Hathewaya histolytica [Supuran 2000b]
- 2-(benzyl[[3-(trifluoromethyl)phenyl]sulfonyl]amino)-N-hydroxypropanamide; Hathewaya histolytica [Supuran 2000b]
- 2-(benzyl[[3-(trifluoromethyl)phenyl]sulfonyl]amino)propanoic acid; Hathewaya histolytica [Supuran 2000b]
- 2-[[[2,4,6-(tripropyl)phenyl]sulfonyl](benzyl)amino]propanoic acid; Hathewaya histolytica [Supuran 2000b]
- 2-[[[3-(benzyloxycarbonylamino)phenyl]sulfonyl](benzyl)amino]propanoic acid; Hathewaya histolytica [Supuran 2000b]
- 2-[[[4-(acetylamino)phenyl]sulfonyl](benzyl)amino]-N-hydroxypropanamide; Hathewaya histolytica [Supuran 2000b]
- 2-[[[4-(acetylamino)phenyl]sulfonyl](benzyl)amino]propanoic acid; Hathewaya histolytica [Supuran 2000b]
- 2-[[[4-(benzyloxycarbonylamino)phenyl]sulfonyl](benzyl)amino]propanoic acid; Hathewaya histolytica [Supuran 2000b]
- 2-[[[4-(methoxy)phenyl]sulfonyl](benzyl)amino]propanoic acid; Hathewaya histolytica [Supuran 2000b]
- 2-[benzyl(1-naphthylsulfonyl)amino]propanoic acid; Hathewaya histolytica [Supuran 2000b]
- 2-[benzyl(2-naphthylsulfonyl)amino]propanoic acid; Hathewaya histolytica [Supuran 2000b]
- 2-[benzyl(5-methylnaphthalene-1-sulfonyl)amino]-3-methylbutanoic acid; Hathewaya histolytica [Supuran 2000a]
- 2-[benzyl([[(2-methylphenyl)sulfonyl]amino]carbonyl)amino]-3-methylbutanoic acid; Hathewaya histolytica [Supuran 2000a]
- 2-[benzyl([[(2-methylphenyl)sulfonyl]amino]carbonyl)amino]-N-hydroxy-3-methylbutanamide; Hathewaya histolytica [Supuran 2000a]
- 2-[benzyl([[(2-methylphenyl)sulfonyl]amino]carbonyl)amino]-N-hydroxyacetamide; Hathewaya histolytica [Ilies 2003]
- 2-[benzyl([[(2-methylphenyl)sulfonyl]amino]carbonyl)amino]-N-hydroxypropanamide; Hathewaya histolytica [Supuran 2000b]
- 2-[benzyl([[(2-methylphenyl)sulfonyl]amino]carbonyl)amino]propanoic acid; Hathewaya histolytica [Supuran 2000b]
- 2-[benzyl([[(4-chlorophenyl)sulfonyl]amino]carbonyl)amino]-3-methylbutanoic acid; Hathewaya histolytica [Supuran 2000a]
- 2-[benzyl([[(4-chlorophenyl)sulfonyl]amino]carbonyl)amino]-N-hydroxy-3-methylbutanamide; Hathewaya histolytica [Supuran 2000a]
- 2-[benzyl([[(4-chlorophenyl)sulfonyl]amino]carbonyl)amino]-N-hydroxyacetamide; Hathewaya histolytica [Ilies 2003]
- 2-[benzyl([[(4-chlorophenyl)sulfonyl]amino]carbonyl)amino]-N-hydroxypropanamide; Hathewaya histolytica [Supuran 2000b]
- 2-[benzyl([[(4-chlorophenyl)sulfonyl]amino]carbonyl)amino]propanoic acid; Hathewaya histolytica [Supuran 2000b]
- 2-[benzyl([[(4-fluorophenyl)sulfonyl]amino]carbonyl)amino]-3-methylbutanoic acid; Hathewaya histolytica [Supuran 2000a]
- 2-[benzyl([[(4-fluorophenyl)sulfonyl]amino]carbonyl)amino]-N-hydroxy-3-methylbutanamide; Hathewaya histolytica [Supuran 2000a]
- 2-[benzyl([[(4-fluorophenyl)sulfonyl]amino]carbonyl)amino]-N-hydroxyacetamide; Hathewaya histolytica [Ilies 2003]
- 2-[benzyl([[(4-fluorophenyl)sulfonyl]amino]carbonyl)amino]-N-hydroxypropanamide; Hathewaya histolytica [Supuran 2000b]
- 2-[benzyl([[(4-fluorophenyl)sulfonyl]amino]carbonyl)amino]propanoic acid; Hathewaya histolytica [Supuran 2000b]
- 2-[benzyl([[(4-methylphenyl)sulfonyl]amino]carbonyl)amino]-3-methylbutanoic acid; Hathewaya histolytica [Supuran 2000a]
- 2-[benzyl([[(4-methylphenyl)sulfonyl]amino]carbonyl)amino]-N-hydroxy-3-methylbutanamide; Hathewaya histolytica [Supuran 2000a]
- 2-[benzyl([[(4-methylphenyl)sulfonyl]amino]carbonyl)amino]-N-hydroxyacetamide; Hathewaya histolytica [Ilies 2003]
- 2-[benzyl([[(4-methylphenyl)sulfonyl]amino]carbonyl)amino]-N-hydroxypropanamide; Hathewaya histolytica [Supuran 2000b]
- 2-[benzyl([[(4-methylphenyl)sulfonyl]amino]carbonyl)amino]propanoic acid; Hathewaya histolytica [Supuran 2000b]
- 2-[benzyl(benzylsulfonyl)amino]-3-methylbutanoic acid; Hathewaya histolytica [Supuran 2000a]
- 2-[benzyl(benzylsulfonyl)amino]-N-hydroxy-3-methylbutanamide; Hathewaya histolytica [Supuran 2000a]
- 2-[benzyl(benzylsulfonyl)amino]-N-hydroxypropanamide; Hathewaya histolytica [Supuran 2000b]
- 2-[benzyl(benzylsulfonyl)amino]propanoic acid; Hathewaya histolytica [Supuran 2000b]
- 2-[benzyl(methylsulfonyl)amino]-3-methylbutanoic acid; Hathewaya histolytica [Supuran 2000a]
- 2-[benzyl(methylsulfonyl)amino]-N-hydroxy-3-methylbutanamide; Hathewaya histolytica [Supuran 2000a]
- 2-[benzyl(methylsulfonyl)amino]-N-hydroxypropanamide; Hathewaya histolytica [Supuran 2000b]
- 2-[benzyl(methylsulfonyl)amino]propanoic acid; Hathewaya histolytica [Supuran 2000b]
- 2-[benzyl(naphthalene-1-sulfonyl)amino]-3-methylbutanoic acid; Hathewaya histolytica [Supuran 2000a]
- 2-[benzyl(naphthalene-2-sulfonyl)amino]-3-methylbutanoic acid; Hathewaya histolytica [Supuran 2000a]
- 2-[benzyl(phenylcarbonothioyl)amino]-N-hydroxypropanamide; Hathewaya histolytica [Supuran 2000b]
- 2-[benzyl(phenylsulfonyl)amino]-3-methylbutanoic acid; Hathewaya histolytica [Supuran 2000a]
- 2-[benzyl(phenylsulfonyl)amino]-N-hydroxy-3-methylbutanamide; Hathewaya histolytica [Supuran 2000a]
- 2-[benzyl(phenylsulfonyl)amino]-N-hydroxypropanamide; Hathewaya histolytica [Supuran 2000b]
- 2-[benzyl(phenylsulfonyl)amino]propanoic acid; Hathewaya histolytica [Supuran 2000b]
- 2-[benzyl(thien-2-ylsulfonyl)amino]-3-methylbutanoic acid; Hathewaya histolytica [Supuran 2000a]
- 2-[benzyl(thien-2-ylsulfonyl)amino]-N-hydroxy-3-methylbutanamide; Hathewaya histolytica [Supuran 2000a]
- 2-[benzyl(thien-2-ylsulfonyl)amino]-N-hydroxypropanamide; Hathewaya histolytica [Supuran 2000b]
- 2-[benzyl(thien-2-ylsulfonyl)amino]propanoic acid; Hathewaya histolytica [Supuran 2000b]
- 2-[benzyl-(2,4,6-tripropyl-benzenesulfonyl)-amino]-N-hydroxy-propionamide; Hathewaya histolytica [Supuran 2000b]
- 2-[benzyl-(3,5-dichloro-2-hydroxy-benzenesulfonyl)-amino]-N-hydroxy-propionamide; Hathewaya histolytica [Supuran 2000b]
- 2-[benzyl-(3,5-dichloro-2-hydroxy-benzenesulfonyl)-amino]-propionic acid; Hathewaya histolytica [Supuran 2000b]
- 2-[benzyl-(3-tert-butoxycarbonylamino-4-methoxy-benzenesulfonyl)-amino]-propionic acid; Hathewaya histolytica [Supuran 2000b]
- 2-[benzyl-(5-dimethylamino-naphthalene-1-sulfonyl)-amino]-N-hydroxy-propionamide; Hathewaya histolytica [Supuran 2000b]
- 2-[benzyl-(5-dimethylamino-naphthalene-1-sulfonyl)-amino]-propionic acid; Hathewaya histolytica [Supuran 2000b]
- 2-[Benzyl-(5-methylnaphthalene-1-sulfonyl)-amino]-N-hydroxy-3-methyl-butyramide; Hathewaya histolytica [Supuran 2000a]
- 2-[benzyl-(heptadecafluorooctane-1-sulfonyl)-amino]-3-methyl-butyric acid; Hathewaya histolytica [Supuran 2000a]
- 2-[Benzyl-(heptadecafluorooctane-1-sulfonyl)-amino]-N-hydroxy-3-methyl-butyramide; Hathewaya histolytica [Supuran 2000a]
- 2-[Benzyl-(naphthalene-1-sulfonyl)-amino]-N-hydroxy-3-methyl-butyramide; Hathewaya histolytica [Supuran 2000a]
- 2-[benzyl-(naphthalene-1-sulfonyl)-amino]-N-hydroxy-propionamide; Hathewaya histolytica [Supuran 2000b]
- 2-[Benzyl-(naphthalene-2-sulfonyl)-amino]-N-hydroxy-3-methyl-butyramide; Hathewaya histolytica [Supuran 2000a]
- 2-[benzyl-(naphthalene-2-sulfonyl)-amino]-N-hydroxy-propionamide; Hathewaya histolytica [Supuran 2000b]
- 2-[benzyl-(toluene-4-sulfonyl)-amino]-N-hydroxy-propionamide; Hathewaya histolytica [Supuran 2000b]
- 2-[benzyl[(1-naphthylamino)carbonyl]amino]-N-hydroxypropanamide; Hathewaya histolytica [Supuran 2000b]
- 2-[benzyl[(1-naphthylamino)carbonyl]amino]propanoic acid; Hathewaya histolytica [Supuran 2000b]
- 2-[benzyl[(2,4,6-trimethylphenyl)sulfonyl]amino]-3-methylbutanoic acid; Hathewaya histolytica [Supuran 2000a]
- 2-[benzyl[(2,4,6-trimethylphenyl)sulfonyl]amino]-N-hydroxy-3-methylbutanamide; Hathewaya histolytica [Supuran 2000a]
- 2-[benzyl[(2,4-dinitrophenyl)thio]amino]-3-methylbutanoic acid; Hathewaya histolytica [Supuran 2000a]
- 2-[benzyl[(2,4-dinitrophenyl)thio]amino]-N-hydroxy-3-methylbutanamide; Hathewaya histolytica [Supuran 2000a]
- 2-[benzyl[(2,4-dinitrophenyl)thio]amino]-N-hydroxypropanamide; Hathewaya histolytica [Supuran 2000b]
- 2-[benzyl[(2,4-dinitrophenyl)thio]amino]propanoic acid; Hathewaya histolytica [Supuran 2000b]
- 2-[benzyl[(2,5-dichlorophenyl)sulfonyl]amino]-3-methylbutanoic acid; Hathewaya histolytica [Supuran 2000a]
- 2-[benzyl[(2,5-dichlorophenyl)sulfonyl]amino]-N-hydroxy-3-methylbutanamide; Hathewaya histolytica [Supuran 2000a]
- 2-[benzyl[(2,5-dichlorophenyl)sulfonyl]amino]-N-hydroxypropanamide; Hathewaya histolytica [Supuran 2000b]
- 2-[benzyl[(2,5-dichlorophenyl)sulfonyl]amino]propanoic acid; Hathewaya histolytica [Supuran 2000b]
- 2-[benzyl[(2-nitrophenyl)sulfonyl]amino]-3-methylbutanoic acid; Hathewaya histolytica [Supuran 2000a]
- 2-[benzyl[(2-nitrophenyl)sulfonyl]amino]-N-hydroxy-3-methylbutanamide; Hathewaya histolytica [Supuran 2000a]
- 2-[benzyl[(2-nitrophenyl)sulfonyl]amino]-N-hydroxypropanamide; Hathewaya histolytica [Supuran 2000b]
- 2-[benzyl[(2-nitrophenyl)sulfonyl]amino]propanoic acid; Hathewaya histolytica [Supuran 2000b]
- 2-[benzyl[(2-nitrophenyl)thio]amino]-3-methylbutanoic acid; Hathewaya histolytica [Supuran 2000a]
- 2-[benzyl[(2-nitrophenyl)thio]amino]-N-hydroxy-3-methylbutanamide; Hathewaya histolytica [Supuran 2000a]
- 2-[benzyl[(3,5-dichloro-2-hydroxyphenyl)sulfonyl]amino]-3-methylbutanoic acid; Hathewaya histolytica [Supuran 2000a]

References:
[Appel 1974] Appel, W. Kollagenasen (1974), Methods Enzym. Anal. , 3rd Ed. (Bergmeyer, H. U. , ed. ), 1, 1098-1104.
[Peterkofsky 1982] Peterkofsky, B. Bacterial collagenases (1982), Methods Enzymol., 82, 453-471.
[Kono 1968] Kono, T. Purification and partial characterization of collagenolytic enzymes from Clostridium histolyticum (1968), Biochemistry, 7, 1106-1114.
[Bicsak 1985] Bicsak, T.A.; Harper, E. Purification of nonspecific protease-free collagenase from Clostridium histolyticum (1985), Anal. Biochem., 145, 286-291.
[Mandl 1964] Mandl, I.; Keller, S.; Manahan, J. Multiplicity of Clostridium histolyticum collagenases (1964), Biochemistry, 3, 1737-1741.
[Sugasawara 1984] Sugasawara, R.; Harper, E. Purification and characterization of three forms of collagenase from Clostridium histolyticum (1984), Biochemistry, 23, 5175-5181.
[Soru 1972] Soru, E.; Zaharia, O. Clostridium histolyticum collagenase. II. Partial characterization (1972), Enzymologia, 43, 45-55.
[Soru 1970] Soru, E.; Zaharia, O.; Szabados, J.; Rudescu, K.; Bittner, J.; Ficiu, S.; Enzymologia 39, 33-48 (1970) Purification by molecular sieve chromatography on polyacrylamide Bio Gel P-300 of Clostridium histolyticum collagenase
[Bond 1984a] Bond, M.D.; van Wart, H.E. Characterization of the individual collagenases from Clostridium histolyticum (1984), Biochemistry, 23, 3085-3091.
[Bond 1984b] Bond, M.D.; van Wart, H.E. Purification and separation of individual collagenases of Clostridium histolyticum using red dye ligand chromatography (1984), Biochemistry, 23, 3077-3085.
[Emoed 1981] Emoed, I.; Tong, N.T.; Keil, B. Chemical characterization of the homogeneous collagenase from Clostridium histolyticum (1981), Biochim. Biophys. Acta, 659, 283-291.
[Lwebuga-Mukasa 1976] Lwebuga-Mukasa, J.S.; Harper, E.; Taylor, P. Collagenase enzymes from Clostridium: characterization of individual enzymes (1976), Biochemistry, 15, 4736-4741.
[Hanada 1973] Hanada, K.; Mizutani, T.; Yamagishi, M.; Tsuji, H.; Misaki, T.; Sawada, J. The isolation of collagenase and its enzymological and physico-chemical proterties (1973), Agric. Biol. Chem., 37, 1771-1781.
[Gibbons 1961] Gibbons, R.J.; MacDonald, J.B. Degradation of collagenous substrates by Bacteroides melaninogenicus (1961), J. Bacteriol., 81, 614-621.
[Merkel 1978] Merkel, J.R.; Dreisbach, J.H. Purification and characterization of a marine bacterial collagenase (1978), Biochemistry, 17, 2857-2863.
[Chakraborty 1986] Chakraborty, R.; Chandra, A.L. Purification and characterization of a streptomycete collagenase (1986), J. Appl. Bacteriol., 61, 331-337.
[Endo 1987] Endo, A.; Murakawa, S.; Shimizu, H.; Shiraishi, Y. Purification and properties of collagenase from a Streptomyces species (1987), J. Biochem., 102, 163-170.
[Hare 1983] Hare, P.; Scott-Burden, T.; Woods, D.R. Characterization of extracellular alkaline proteases and collagenase induction in Vibrio alginolyticus (1983), J. Gen. Microbiol., 129, 1141-1147.
[Yu 1999] Yu, M.S.; Lee, C.Y. Expression and characterization of the prtV gene encoding a collagenase from Vibrio parahaemolyticus in Escherichia coli (1999), Microbiology, 145, 143-150.
[Matsushita 1998] Matsushita, O.; Jung, C.M.; Minami, J.; Katayama, S.; Nishi, N.; Okabe, A. A study of the collagen-binding domain of a 116-kDa Clostridium histolyticum collagenase (1998), J. Biol. Chem., 273, 3643-3648.
[Makinen 1987] Makinen, K.K.; Makinen, P.L. Purification and properties of an extracellular collagenolytic protease produced by the human oral bacterium Bacillus cereus (strain Soc 67) (1987), J. Biol. Chem., 262, 12488-12495.
[Jung 1996] Jung, C.M.; Matsushita, O.; Katayama, S.; Minami, J.; Ohhira, I.; Okabe, A. Expression of the colH gene encoding Clostridium histolyticum collagenase in Bacillus subtilis and its application to enzyme purification (1996), Microbiol. Immunol., 40, 923-929.
[Vos-Scheperkeuter 1994] Vos-Scheperkeuter, G.H.; Vonk, M.W.A.; Wolters, G.H.J.; van Schilfgaarde, R. Collagen degradation by three Clostridium histolyticum collagenase fractions with different substrate specificities (1994), Transplant. Proc., 26, 641-642.
[Sasagawa 1993] Sasagawa, Y.; Kamio, Y.; Matsubara, Y.; Matsubara, Y.; Suzuki, K.; Kojima, H.; Izaki, K. Purification and properties of collagenase from Cytophaga sp. L43-1 strain (1993), Biosci. Biotechnol. Biochem., 57, 1894-1898.
[Dive 1992] Dive, V.; Yiotakis, A.; Roumestand, C.; Gilquin, B.; Labadie, J.; Toma, F. Peptide inhibitors of E. collagenolyticum bacterial collagenase--effect of N-methylation. Consequences on biological activity and conformational properties (1992), Int. J. Pept. Protein Res., 39, 506-515.
[Tong 1986] Tong, N.T.; Tsugita, A.; Keil-Dlouha, V. Purification and characterization of two high-molecular-mass forms of Achromobacter collagenase (1986), Biochim. Biophys. Acta, 874, 296-304.
[Van Wart 1985] Van Wart, H.E.; Steinbrink, D.R. Complementary substrate specificities of class I and class II collagenases from Clostridium histolyticum (1985), Biochemistry, 24, 6520-6526.
[Lawson 1992] Lawson, D.A.; Meyer, T.F. Biochemical characterization of Porphyromonas (Bacteroides) gingivalis collagenase (1992), Infect. Immun., 60, 1524-1529.
[French 1992] French, M.F.; Bhown, A.; van Wart, H.E. Identification of Clostridium histolyticum collagenase hyperreactive sites in type I, II, and III collagens: lack of correlation with local triple helical stability (1992), J. Protein Chem., 11, 83-97.
[Emöd 1977] Emöd, I.; Keil, B. Five Sepharose-bound ligands for the chromatographic purification of Clostridium collagenase and clostripain (1977), FEBS Lett., 77, 51-56.
[Ilies 2003] Ilies, M.; Banciu, M.D.; Scozzafava, A.; Ilies, M.A.; Caproiu, M.T.; Supuran, C.T. Protease inhibitors: synthesis of bacterial collagenase and matrix metalloproteinase inhibitors incorporating arylsulfonylureido and 5-dibenzo-suberenyl/suberyl moieties (2003), Bioorg. Med. Chem., 11, 2227-2239.
[Scozzafava 2000] Scozzafava, A.; Supuran, C.T. Protease inhibitors. Part 8. Synthesis of potent Clostridium histolyticum collagenase inhibitors incorporating sulfonylated L-alanine hydroxamate moieties (2000), Bioorg. Med. Chem., 8, 637-645.
[Wilson 2003] Wilson, J.J.; Matsushita, O.; Okabe, A.; Sakon, J. A bacterial collagen-binding domain with novel calcium-binding motif controls domain orientation (2003), EMBO J., 22, 1743-1752.
[Supuran 2000a] Supuran, C.T.; Scozzafava, A. Protease inhibitors. Part 7 Inhibition of Clostridium histolyticum collagenase with sulfonylated derivatives of l-valine hydroxamate (2000), Eur. J. Pharm. Sci., 10, 67-76.
[Matsushita 2001] Matsushita, O.; Koide, T.; Kobayashi, R.; Nagata, K.; Okabe, A. Substrate recognition by the collagen-binding domain of Clostridium histolyticum class I collagenase (2001), J. Biol. Chem., 276, 8761-8770.
[Hu 2002] Hu, Y.; Webb, E.; Singh, J.; Morgan, B.A.; Gainor, J.A.; Gordon, T.D.; Siahaan, T.J. Rapid determination of substrate specificity of Clostridium histolyticum beta-collagenase using an immobilized peptide library (2002), J. Biol. Chem., 277, 8366-8371.
[Supuran 2000b] Supuran, C.T.; Briganti, F.; Mincione, G.; Scozzafava, A. Protease inhibitors: synthesis of L-alanine hydroxamate sulfonylated derivatives as inhibitors of Clostridium histolyticum collagenase (2000), J. Enzyme Inhib., 15, 111-128.
[Rennert 2002] Rennert, B.; Melzig, M.F. Free fatty acids inhibit the activity of Clostridium histolyticum collagenase and human neutrophil elastase (2002), Planta Med., 68, 767-769.
[Kang 2005] Kang, S.; Jang, Y.; Choi, Y.; Kong, J. Purification and properties of a collagenolytic protease produced by marine bacterium Vibrio vulnificus CYK279H (2005), Biotechnol. Bioprocess Eng., 10, 593-598.
[Eckhard 2008] Eckhard, U.; Nuess, D.; Ducka, P.; Schoenauer, E.; Brandstetter, H. Crystallization and preliminary X-ray characterization of the catalytic domain of collagenase G from Clostridium histolyticum (2008), Acta Crystallogr. Sect. F, 64, 419-421.
[Jamloki 2006] Jamloki, A.; Karthikeyan, C.; Hari Narayana Moorthy, N.S.; Trivedi, P. QSAR analysis of some 5-amino-2-mercapto-1,3,4-thiadiazole based inhibitors of matrix metalloproteinases and bacterial collagenase (2006), Bioorg. Med. Chem. Lett., 16, 3847-3854.
[Dokumcu 2008] Dokumcu, Z.; Ergun, O.; Celik, H.A.; Aydemir, S.; Sezak, M.; Ozok, G.; Celik, A. Clostridial collagenase aggravates the systemic inflammatory response in rats with partial-thickness burns (2008), Burns, 34, 935-941.
[Foti 2007] Foti, C.; Conserva, A.; Casulli, C.; Scrimieri, V.; Pepe, M.L.; Quaranta, D. Contact dermatitis with clostridiopeptidase A contained in Noruxol ointment (2007), Contact Derm., 56, 361-362.
[Metzmacher 2007] Metzmacher, I.; Ruth, P.; Abel, M.; Friess, W. In vitro binding of matrix metalloproteinase-2 (MMP-2), MMP-9, and bacterial collagenase on collagenous wound dressings (2007), Wound Repair Regen., 15, 549-555.
[Eckhard 2009] Eckhard, U.; Schoenauer, E.; Ducka, P.; Briza, P.; Nuess, D.; Brandstetter, H. Biochemical characterization of the catalytic domains of three different clostridial collagenases (2009), Biol. Chem., 390, 11-18.
[Spiriti 2010] Spiriti, J.; van der Vaart, A. Mechanism of the calcium-induced trans-cis isomerization of a non-prolyl peptide bond in Clostridium histolyticum collagenase (2010), Biochemistry, 49, 5314-5320.
[Shi 2010] Shi, L.; Ermis, R.; Garcia, A.; Telgenhoff, D.; Aust, D. Degradation of human collagen isoforms by Clostridium collagenase and the effects of degradation products on cell migration (2010), Int. Wound J., 7, 87-95.
[Camp 2011] Camp, R.J.; Liles, M.; Beale, J.; Saeidi, N.; Flynn, B.P.; Moore, E.; Murthy, S.K.; Ruberti, J.W. Molecular mechanochemistry: low force switch slows enzymatic cleavage of human type I collagen monomer (2011), J. Am. Chem. Soc., 133, 4073-4078.
[Krishnamoorthy 2011] Krishnamoorthy, G.; Sehgal, P.K.; Mandal, A.B.; Sadulla, S. Studies on collagen-tannic acid-collagenase ternary system: Inhibition of collagenase against collagenolytic degradation of extracellular matrix component of collagen (2011), J. Enzyme Inhib. Med. Chem., 27, 451-457.
[Eckhard 2011] Eckhard, U.; Schoenauer, E.; Nuess, D.; Brandstetter, H. Structure of collagenase G reveals a chew-and-digest mechanism of bacterial collagenolysis (2011), Nat. Struct. Mol. Biol., 18, 1109-1114.
[Ohbayashi 2012] Ohbayashi, N.; Yamagata, N.; Goto, M.; Watanabe, K.; Yamagata, Y.; Murayama, K. Enhancement of the structural stability of full-length clostridial collagenase by calcium ions (2012), Appl. Environ. Microbiol., 78, 5839-5844.
[Rathore 2013] Rathore, S.; Gangwal, M.; Paliwal, D. Role of molecular redundancy in modeling of clostridium histolyticum collagenase inhibitory activity of sulfonyl-1-amine hydroxamates (2013), Int. J. Chem. Sci., 11, 911-924.
[Duarte 2016] Duarte, A.; Correia, A.; Esteves, A. Bacterial collagenases - a review (2016), Crit. Rev. Microbiol., 42, 106-126 .
[Rafael 2016] Rafael, S.; Diego, G.; Javier, C. Mechanism of action of collagenase clostridium histolyticum for clinical application (2016), Eur. J. Clin. Pharmacol., 18, 263-272 .
[Velmurugan 2015] Velmurugan, P.; Jonnalagadda, R.R.; Nair, B.U. Engineering D-amino acid containing collagen like peptide at the cleavage site of Clostridium histolyticum collagenase for its inhibition (2015), PLoS ONE, 10, e0124398 .
[Watanabe-Nakayama 2016] Watanabe-Nakayama, T.; Itami, M.; Kodera, N.; Ando, T.; Konno, H. High-speed atomic force microscopy reveals strongly polarized movement of clostridial collagenase along collagen fibrils (2016), Sci. Rep., 6, 28975 .